acetaldehyde biosynthesis II

Source: MetaCyc pathway diagram

Identifier: PWY-6330

Processes:
1. H+ + pyruvate => CO2 + acetaldehyde
   catalysed by: pyruvate decarboxylase; pyruvate decarboxylase 2; pyruvate decarboxylase / pyruvate ferredoxin oxidoreductase (PorG, PorB, PorD, PorA); PDC [cytoplasm] (inhibited by potassium chloride [cytoplasm], K+ [cytoplasm]); pyruvate decarboxylase 1; pyruvate decarboxylase 3; Cre03.g165700.t1.2; Pdc
